A KEGG ortholog group

Reactions catalysed:
- (9Z,11E)-(13S)-13-Hydroperoxyoctadeca-9,11-dienoic acid <=> (9Z,11E)-12-[(1E)-Hex-1-en-1-yloxy]dodeca-9,11-dienoic acid + H2O (R13321)

Pathways:
- Linoleic acid metabolism (map00591)
- Metabolic pathways (map01100)

Functional classification:
- KEGG Orthology (KO) > Brite Hierarchies > Protein families: metabolism > Cytochrome P450
- Enzymes > 4. Lyases > 4.2  Carbon-oxygen lyases > 4.2.1  Hydro-lyases > 4.2.1.183  this ortholog
- Cytochrome P450 > Cytochrome P450, plant type > CYP74 family

This ortholog is etheroleic acid synthase.
KEGG ortholog K27600
Symbol: CYP74M3
EC: 4.2.1.183

References:
- Gorina SS et al. Oxylipin biosynthesis in spikemoss Selaginella moellendorffii: Molecular cloning and identification of divinyl ether synthases CYP74M1 and CYP74M3. Biochim Biophys Acta 1861:301-9 (2016) doi:10.1016/j.bbalip.2016.01.001
